Pathway: L-threonine biosynthesis
Organism: Synechococcus elongatus (strain ATCC 33912 / PCC 7942 / FACHB-805) (Anacystis nidulans R2)

Class: Amino-acid biosynthesis

Sub-pathway: L-threonine from L-aspartate
Step 4 of 5: Homoserine kinase, gene thrB (Synpcc7942_1440), UniProt Q31N99, EC 2.7.1.39
  L-homoserine + ATP = O-phospho-L-homoserine + ADP + H(+) [RHEA:13985]
  Location: Cytoplasm
  Function: Catalyzes the ATP-dependent phosphorylation of L-homoserine to L-homoserine phosphate.
  Evidence for the pathway: by sequence model
